Caption: Uncoupling of Gαi/o proteins from their cognate G protein-coupled receptor (GPCR). Activation of GPCRs leads to dissociation of heterotrimeric G protein complex into Gαi/o and βγ subunit. The exchange of GTP from GDP results in activation of the inhibitory G protein (Gαi/o), thereby inhibiting adenylyl cyclase (AC) activity. When the A-protomer of PTX penetrates into the host cells, the Gαi/o is ADP-ribosylated at cysteine residue resulting in inactivation of Gαi/o. The inhibitory effect of Gαi/o on AC activity results in the elevation of intracellular cAMP levels, leading to activation of the cAMP-mediated signaling pathway. This enhanced pathway by PTX is recognized as the Gi/o protein-dependent pathway.
Paper: Gi/o Protein-Dependent and -Independent Actions of Pertussis Toxin (PTX). Supachoke Mangmool, et al. Toxins (Basel). 2011 Jul;3(7):884-899. PMC3202852, F3
Pathway figure: Uncoupling of GAi/o proteins from their cognate G protein-coupled receptor (GPCR)
